Pathway figure: Pathogenesis of CSU
Paper: Advances in Pathophysiology and Therapeutic Paradigm Shifts in Chronic Spontaneous Urticaria: A Narrative Review. Han B. Kim, et al. Dermatol Ther (Heidelb). 2026 Feb;16(2). PMC12936329, F1
Text mining of the figure suggests these Homo sapiens genes: IL24, BTK, MRGPRX2, C5, TNF, CCL2, CCL5

Caption: Pathogenesis of CSU. Chronic spontaneous urticaria (CSU) arises from the interplay between genetic predisposition (e.g., human leukocyte antigen (HLA) and immune-related genes) and environmental triggers such as infection, stress, and drugs, which together promote mast cell activation. Two major immunologic endotypes contribute to mast cell activation in CSU. In the type I (autoallergic) endotype, immunoglobulin E (IgE) autoantibodies (e.g., IgE–anti-thyroid peroxidase (TPO), IgE–anti-interleukin-24 (IL-24)) recognize autoantigens and crosslink FcεRI on mast cells. In contrast, the type IIb (autoimmune) endotype is driven by IgG autoantibodies (e.g., IgG–anti-FcεRI, IgG–anti-IgE) that directly bind to and activate mast cells. Complement C5a further amplifies mast cell activation, particularly in the type IIb endotype through the IgG-mediated complement cascade. Bruton’s tyrosine kinase (BTK) is a key intracellular signaling molecule shared by both IgE- and IgG-mediated pathways. In addition, Mas-related G protein-coupled receptor X2 (MRGPRX2) represents an IgE-independent activation pathway that may contribute to both endotypes. These mechanisms collectively lead to mast cell degranulation and release of inflammatory mediators, including histamine, cytokines (IL-4, IL-5, IL-6, IL-13, IL-31, tumor necrosis factor alpha (TNF-α)), and chemokines (C–C motif chemokine ligand 2 (CCL2), CCL5, CXCL8), resulting in the characteristic clinical manifestations of wheals, angioedema, and pruritus. BTK Bruton’s tyrosine kinase, CCL2 C–C motif chemokine ligand 2, CCL5 C–C motif chemokine ligand 5, CSU chronic spontaneous urticaria, CXCL8 C–X–C motif chemokine ligand 8, FcεRI high-affinity IgE receptor, HLA human leukocyte antigen, IgE immunoglobulin E, IgG immunoglobulin G, IL interleukin, MCP-1 monocyte chemoattractant protein-1, MRGPRX2 Mas-related G protein-coupled receptor X2, TNF-α tumor necrosis factor alpha, TPO thyroid peroxidase
